indole-3-acetate inactivation VIII

Organism: Arabidopsis thaliana
Source: AraCyc PMN 17

Identifier: PWY-6219
Pathway class: Indole-3-acetate Inactivation
Part of: superpathway of indole-3-acetate conjugate biosynthesis
References: PMID 15659623, 15749753, 9733548

Summary:
Supporting evidence for this pathway in Arabidopsis thaliana col: This pathway is on the list of Accept-If-Predicted Pathways (AIPP) generated for the COMET project, which includes pathways that are present widely throughout the plant kingdom. The AIPP list contains pathways that are automatically accepted if they are predicted for any plant species database. However, AIPP pathways are not automatically imported into databases if they are not predicted by the Pathologic program. Summary from MetaCyc: Indole-3-acetic acid (IAA), a prevalent form of auxin, is an important phytohormone that affects many aspects of plant development throughout the whole plant life cycle. IAA also plays a crucial role in allowing plants to respond to the biotic and abiotic stimuli they encounter [PMID 15749753]. IAA is subject to a number of biochemical modifications that regulate its activity and allow plants to fine tune their levels of active auxin [PMID 15749753]. IAA can be conjugated to a number of amino acids through the activity of enzymes with structural similarity to the firefly luciferase family of adenylate forming enzymes [PMID 15659623]. Some of these amino acid modications can be reversed through the activity of amido hydrolases [PMID 7792259, 10072397], suggesting that some compounds, such as IAA-alanine and IAA-leucine, are storage forms of auxin that can be metabolized to contribute to the pool of free auxin [PMID 15659623]. Other IAA-amino acid conjugates, such as IAA-aspartate, are targeted for further breakdown ([PMID 9733548] (see indole-3-acetate inactivation IV) and act as intermediates in IAA catabolic pathways. Given the importance of auxin homeostatic maintenance, the transcripts encoding several IAA-amido synthetases are up-regulated in response to applications of free auxin (rev in [PMID 15659623]). Together with an array of other IAA-based modification pathways (see superpathway of indole-3-acetate conjugate biosynthesis), IAA-amino acid conjugation appears to play a vital role in regulating the active levels of a potent phytohormone.

Reaction steps:
1. (indol-3-yl)acetate + L-phenylalanine + ATP => H+ + (indol-3-yl)acetyl-L-phenylalanine + AMP + pyrophosphate (EC 6.3; RXN-9084)
   enzyme: enzyme, encoded by AT5G13350, AT2G14960, AT5G13380, AT5G13360, AT2G47750, AT5G13370
   enzyme: indole-3-acetyl-phenylalanine synthetase, encoded by AT2G23170, AT4G37390; evidence: PMID 15659623. Note: By conjugating amino acids to the potent phytohormone, indole-3-acetic acid (IAA), this enzyme helps to reduce the level of free auxin available in cells. GH3.2 can use a wide variety of amino acids as substrates and it can also act on indole-3-butyric acid in vitro, but the exact reactions catalyzed by this enzyme in vivo remain unknown [PMID 15659623].
   enzyme: indole-3-acetyl-phenylalanine synthetase, encoded by AT1G28130; evidence: PMID 15659623. Note: By conjugating amino acids to the potent phytohormone, indole-3-acetic acid (IAA), this enzyme helps to reduce the level of free auxin available in cells. GH3.17 can use a wide variety of amino acids as substrates in vitro, but the exact reactions catalyzed by this enzyme in vivo remain unknown [PMID 15659623].
   enzyme: indole-3-acetyl-phenylalanine synthetase, encoded by AT4G27260; evidence: PMID 15659623. Note: By conjugating amino acids to the potent phytohormone, indole-3-acetic acid (IAA), this enzyme helps to reduce the level of free auxin available in cells. GH3.5 can use a wide variety of amino acids as substrates and it can also act on indole-3-butyric acid in vitro, but the exact reactions catalyzed by this enzyme in vivo remain unknown [PMID 15659623].
   enzyme: indole-3-acetyl-phenylalanine synthetase, encoded by AT5G54510; evidence: PMID 15659623. Note: By conjugating amino acids to the potent phytohormone, indole-3-acetic acid (IAA), this enzyme helps to reduce the level of free auxin available in cells. GH3.6 can use a wide variety of amino acids as substrates and it can also act on indole-3-butyric acid in vitro, but the exact reactions catalyzed by this enzyme in vivo remain unknown [PMID 15659623].
   enzyme: indole-3-acetyl-phenylalanine synthetase, encoded by AT1G59500; evidence: PMID 15659623. Note: By conjugating amino acids to the potent phytohormone, indole-3-acetic acid (IAA), this enzyme helps to reduce the level of free auxin available in cells. GH3.4 can use a wide variety of amino acids as substrates and it can also act on indole-3-butyric acid in vitro, but the exact reactions catalyzed by this enzyme in vivo remain unknown [PMID 15659623].
2. (indol-3-yl)acetate + L-valine + ATP => H+ + (indol-3-yl)acetyl-L-valine + AMP + pyrophosphate (EC 6.3; RXN-9083)
   enzyme: indole-3-acetyl-valine synthetase, encoded by AT2G23170; evidence: PMID 15659623. Note: By conjugating amino acids to the potent phytohormone, indole-3-acetic acid (IAA), this enzyme helps to reduce the level of free auxin available in cells. GH3.2 can use a wide variety of amino acids as substrates and it can also act on indole-3-butyric acid in vitro, but the exact reactions catalyzed by this enzyme in vivo remain unknown [PMID 15659623].
   enzyme: indole-3-acetyl-valine synthetase, encoded by AT4G27260; evidence: PMID 15659623. Note: By conjugating amino acids to the potent phytohormone, indole-3-acetic acid (IAA), this enzyme helps to reduce the level of free auxin available in cells. GH3.5 can use a wide variety of amino acids as substrates and it can also act on indole-3-butyric acid in vitro, but the exact reactions catalyzed by this enzyme in vivo remain unknown [PMID 15659623].
   enzyme: indole-3-acetyl-valine synthetase, encoded by AT5G54510; evidence: PMID 15659623. Note: By conjugating amino acids to the potent phytohormone, indole-3-acetic acid (IAA), this enzyme helps to reduce the level of free auxin available in cells. GH3.6 can use a wide variety of amino acids as substrates and it can also act on indole-3-butyric acid in vitro, but the exact reactions catalyzed by this enzyme in vivo remain unknown [PMID 15659623].
3. (indol-3-yl)acetate + L-glutamine + ATP => H+ + (indol-3-yl)acetyl-L-glutamine + AMP + pyrophosphate (EC 6.3; RXN-2948)
   enzyme: enzyme, encoded by AT5G13350, AT5G13380, AT5G13360, AT2G47750, AT5G13370
   enzyme: indole-3-acetyl-glutamine synthetase, encoded by AT1G28130; evidence: PMID 15659623. Note: By conjugating amino acids to the potent phytohormone, indole-3-acetic acid (IAA), this enzyme helps to reduce the level of free auxin available in cells. GH3.17 can use a wide variety of amino acids as substrates in vitro, but the exact reactions catalyzed by this enzyme in vivo remain unknown [PMID 15659623].
   enzyme: indole-3-acetyl-glutamine synthase, encoded by AT4G37390; evidence: PMID 15659623. Note: By conjugating amino acids to the potent phytohormone, indole-3-acetic acid (IAA), this enzyme helps to reduce the level of free auxin available in cells. GH3.2 can use a wide variety of amino acids as substrates and it can also act on indole-3-butyric acid in vitro, but the exact reactions catalyzed by this enzyme in vivo remain unknown [PMID 15659623].
   enzyme: indole-3-acetyl-glutamine synthetase, encoded by AT4G27260; evidence: PMID 15659623. Note: By conjugating amino acids to the potent phytohormone, indole-3-acetic acid (IAA), this enzyme helps to reduce the level of free auxin available in cells. GH3.5 can use a wide variety of amino acids as substrates and it can also act on indole-3-butyric acid in vitro, but the exact reactions catalyzed by this enzyme in vivo remain unknown [PMID 15659623].
   enzyme: indole-3-acetyl-glutamine synthetase, encoded by AT5G54510; evidence: PMID 15659623. Note: By conjugating amino acids to the potent phytohormone, indole-3-acetic acid (IAA), this enzyme helps to reduce the level of free auxin available in cells. GH3.6 can use a wide variety of amino acids as substrates and it can also act on indole-3-butyric acid in vitro, but the exact reactions catalyzed by this enzyme in vivo remain unknown [PMID 15659623].
   enzyme: indole-3-acetyl-glutamine synthetase, encoded by AT1G59500; evidence: PMID 15659623. Note: By conjugating amino acids to the potent phytohormone, indole-3-acetic acid (IAA), this enzyme helps to reduce the level of free auxin available in cells. GH3.4 can use a wide variety of amino acids as substrates and it can also act on indole-3-butyric acid in vitro, but the exact reactions catalyzed by this enzyme in vivo remain unknown [PMID 15659623].
   follows step 1
4. (indol-3-yl)acetate + L-glutamate + ATP => H+ + (indol-3-yl)acetyl-L-glutamate + AMP + pyrophosphate (EC 6.3; RXN-2947)
   enzyme: enzyme, encoded by AT5G13350, AT2G14960, AT5G13380, AT5G13360, AT2G47750, AT5G13370
   enzyme: indole-3-acetyl-glutamate synthetase, encoded by AT2G23170, AT4G37390; evidence: PMID 15659623. Note: By conjugating amino acids to the potent phytohormone, indole-3-acetic acid (IAA), this enzyme helps to reduce the level of free auxin available in cells. GH3.2 can use a wide variety of amino acids as substrates and it can also act on indole-3-butyric acid in vitro, but the exact reactions catalyzed by this enzyme in vivo remain unknown [PMID 15659623].
   enzyme: indole-3-acetyl-glutamate synthetase, encoded by AT1G28130; evidence: PMID 15659623. Note: By conjugating amino acids to the potent phytohormone, indole-3-acetic acid (IAA), this enzyme helps to reduce the level of free auxin available in cells. GH3.17 can use a wide variety of amino acids as substrates in vitro, but the exact reactions catalyzed by this enzyme in vivo remain unknown [PMID 15659623].
   enzyme: indole-3-acetyl-glutamate synthetase, encoded by AT4G27260; evidence: PMID 15659623. Note: By conjugating amino acids to the potent phytohormone, indole-3-acetic acid (IAA), this enzyme helps to reduce the level of free auxin available in cells. GH3.5 can use a wide variety of amino acids as substrates and it can also act on indole-3-butyric acid in vitro, but the exact reactions catalyzed by this enzyme in vivo remain unknown [PMID 15659623].
   enzyme: indole-3-acetyl-glutamate synthetase, encoded by AT5G54510; evidence: PMID 15659623. Note: By conjugating amino acids to the potent phytohormone, indole-3-acetic acid (IAA), this enzyme helps to reduce the level of free auxin available in cells. GH3.6 can use a wide variety of amino acids as substrates and it can also act on indole-3-butyric acid in vitro, but the exact reactions catalyzed by this enzyme in vivo remain unknown [PMID 15659623].
   enzyme: indole-3-acetyl-glutamate synthetase, encoded by AT1G59500; evidence: PMID 15659623. Note: By conjugating amino acids to the potent phytohormone, indole-3-acetic acid (IAA), this enzyme helps to reduce the level of free auxin available in cells. GH3.4 can use a wide variety of amino acids as substrates and it can also act on indole-3-butyric acid in vitro, but the exact reactions catalyzed by this enzyme in vivo remain unknown [PMID 15659623].
   follows step 1, 2
5. (indol-3-yl)acetate + L-aspartate + ATP => H+ + (indol-3-yl)acetyl-L-aspartate + AMP + pyrophosphate (EC 6.3; RXN-2946)
   enzyme: enzyme, encoded by AT5G13350, AT2G14960, AT5G13380, AT5G13360, AT2G47750, AT5G13370
   enzyme: indole-3-acetyl-aspartate synthetase, encoded by AT2G23170; evidence: PMID 15659623. Note: By conjugating amino acids to the potent phytohormone, indole-3-acetic acid (IAA), this enzyme helps to reduce the level of free auxin available in cells. GH3.2 can use a wide variety of amino acids as substrates and it can also act on indole-3-butyric acid in vitro, but the exact reactions catalyzed by this enzyme in vivo remain unknown [PMID 15659623].
   enzyme: indole-3-acetyl-aspartate synthetase, encoded by AT1G28130; evidence: PMID 15659623. Note: By conjugating amino acids to the potent phytohormone, indole-3-acetic acid (IAA), this enzyme helps to reduce the level of free auxin available in cells. GH3.17 can use a wide variety of amino acids as substrates in vitro, but the exact reactions catalyzed by this enzyme in vivo remain unknown [PMID 15659623].
   enzyme: indole-3-acetyl-asparate synthetase, encoded by AT4G37390; evidence: PMID 15659623. Note: By conjugating amino acids to the potent phytohormone, indole-3-acetic acid (IAA), this enzyme helps to reduce the level of free auxin available in cells. GH3.2 can use a wide variety of amino acids as substrates and it can also act on indole-3-butyric acid in vitro, but the exact reactions catalyzed by this enzyme in vivo remain unknown [PMID 15659623].
   enzyme: indole-3-acetyl-aspartate synthetase, encoded by AT4G27260; evidence: PMID 15659623. Note: By conjugating amino acids to the potent phytohormone, indole-3-acetic acid (IAA), this enzyme helps to reduce the level of free auxin available in cells. GH3.5 can use a wide variety of amino acids as substrates and it can also act on indole-3-butyric acid in vitro, but the exact reactions catalyzed by this enzyme in vivo remain unknown [PMID 15659623].
   enzyme: indole-3-acetyl-aspartate synthetase, encoded by AT5G54510; evidence: PMID 15659623. Note: By conjugating amino acids to the potent phytohormone, indole-3-acetic acid (IAA), this enzyme helps to reduce the level of free auxin available in cells. GH3.6 can use a wide variety of amino acids as substrates and it can also act on indole-3-butyric acid in vitro, but the exact reactions catalyzed by this enzyme in vivo remain unknown [PMID 15659623].
   enzyme: indole-3-acetyl-aspatate synthetase, encoded by AT1G59500; evidence: PMID 15659623. Note: By conjugating amino acids to the potent phytohormone, indole-3-acetic acid (IAA), this enzyme helps to reduce the level of free auxin available in cells. GH3.4 can use a wide variety of amino acids as substrates and it can also act on indole-3-butyric acid in vitro, but the exact reactions catalyzed by this enzyme in vivo remain unknown [PMID 15659623].
   follows step 1, 2, 3
6. (indol-3-yl)acetate + L-alanine + ATP => H+ + (indol-3-yl)acetyl-L-alanine + AMP + pyrophosphate (EC 6.3; RXN-2944)
   enzyme: indole-3-acetyl-alanine synthetase, encoded by AT1G28130; evidence: PMID 15659623. Note: By conjugating amino acids to the potent phytohormone, indole-3-acetic acid (IAA), this enzyme helps to reduce the level of free auxin available in cells. GH3.17 can use a wide variety of amino acids as substrates in vitro, but the exact reactions catalyzed by this enzyme in vivo remain unknown [PMID 15659623].
   enzyme: indole-3-acetyl-alanine synthetase, encoded by AT4G27260; evidence: PMID 15659623. Note: By conjugating amino acids to the potent phytohormone, indole-3-acetic acid (IAA), this enzyme helps to reduce the level of free auxin available in cells. GH3.5 can use a wide variety of amino acids as substrates and it can also act on indole-3-butyric acid in vitro, but the exact reactions catalyzed by this enzyme in vivo remain unknown [PMID 15659623].
   enzyme: indole-3-acetyl-alanine sythetase, encoded by AT5G54510; evidence: PMID 15659623. Note: By conjugating amino acids to the potent phytohormone, indole-3-acetic acid (IAA), this enzyme helps to reduce the level of free auxin available in cells. GH3.6 can use a wide variety of amino acids as substrates and it can also act on indole-3-butyric acid in vitro, but the exact reactions catalyzed by this enzyme in vivo remain unknown [PMID 15659623].
   follows step 1, 2, 3, 4
7. (indol-3-yl)acetate + L-leucine + ATP => H+ + (indol-3-yl)acetyl-L-leucine + pyrophosphate + AMP (EC 6.3; RXN-2945)
   enzyme: indole-3-acetyl-leucine synthetase, encoded by AT4G37390; evidence: PMID 15659623. Note: By conjugating amino acids to the potent phytohormone, indole-3-acetic acid (IAA), this enzyme helps to reduce the level of free auxin available in cells. GH3.2 can use a wide variety of amino acids as substrates and it can also act on indole-3-butyric acid in vitro, but the exact reactions catalyzed by this enzyme in vivo remain unknown [PMID 15659623].
   enzyme: indole-3-acetyl-leucine synthetase, encoded by AT4G27260; evidence: PMID 15659623. Note: By conjugating amino acids to the potent phytohormone, indole-3-acetic acid (IAA), this enzyme helps to reduce the level of free auxin available in cells. GH3.5 can use a wide variety of amino acids as substrates and it can also act on indole-3-butyric acid in vitro, but the exact reactions catalyzed by this enzyme in vivo remain unknown [PMID 15659623].
   follows step 1, 2, 3, 4, 5

Genes (12): AT5G13350, GH3.1, GH3.3, AT5G13380, GH3.17, AT5G13360, BRU6, WES1, DFL1, GH3.4, GH3.9, AT5G13370
